microRNA: hsa-miR-1266-5p
Species: Homo sapiens
Database: DIANA-TarBase

Experimentally supported targets (9):
CYB5R3, DUSP2, EDEM1, ESYT1, LYRM2, RRP15, SGK1, SMG1, ZNF770
